A KEGG ortholog group

Modules
  Multidrug resistance, efflux pump MdtEF-TolC (M00697)

Functional classification
  KEGG Orthology (KO) > Brite Hierarchies > Protein families: signaling and cellular processes > Transporters
  KEGG Orthology (KO) > Brite Hierarchies > Protein families: signaling and cellular processes > Antimicrobial resistance genes
  Transporters > Other transporters > Accessory factors involved in transport
  Antimicrobial resistance genes > Gene sets > Multipdrug resistance modules > Multidrug resistance, efflux pump MdtEF-TolC

The ortholog described above: membrane fusion protein, multidrug efflux system
KEGG ortholog K18898
Symbol: mdtE

Genes in model organisms
  Escherichia coli K-12 MG1655: mdtE

Cross-references
  COG: COG0845
  TC: 8.A.1.6.3 2.A.6.2

References
  Nishino K and Yamaguchi A. EvgA of the two-component signal transduction system modulates production of the yhiUV multidrug transporter in Escherichia coli. J Bacteriol 184:2319-23 (2002) doi:10.1128/JB.184.8.2319-2323.2002
